Organism: Escherichia coli K-12 MG1655
General function: translation
Specific function: With S4 and S5 plays an important role in translational accuracy.Interacts with and stabilizes bases of the 16S rRNA that are involved in tRNA selection in the A site and with the mRNA backbone. Located at the interface of the 30S and 50S subunits, it traverses the body of the 30S subunit contacting proteins on the other side and probably holding the rRNA structure together. The combined cluster of proteins S8, S12 and S17 appears to hold together the shoulder and platform of the 30S subunit (By similarity).Cryo-EM studies suggest that S12 contacts the EF-Tu bound tRNA in the A-site during codon-recognition. This contact is most likely broken as the aminoacyl-tRNA moves into the peptidyl transferase center in the 50S subunit.

Gene Ontology
Function: cytosolic small ribosomal subunit; Group I intron splicing; misfolded RNA binding; positive regulation of RNA splicing; response to antibiotic; RNA folding; rRNA binding; structural constituent of ribosome; translation; tRNA binding

Protein: 30S ribosomal protein S12 (rpsL, b3342, UniProt P0A7S3)